EC 3.2.1.65: levanase (BRENDA) (part 1 of 2)
Reaction: Glcpalpha(1-6)[Frufbeta(2-6)]n + H2O = Glcpalpha(1-6)[Frufbeta(2-6)]n-m + [Frufbeta(2-6)]m
Class: Hydrolases > Glycosylases > Glycosidases, i.e. enzymes that hydrolyse O- and S-glycosyl compounds
Synonyms: levan hydrolase, 2,6-beta-D-fructan fructanohydrolase, exo-levanase, LsdB, fructan-6-exohydrolase, 6-FEHs, fructose-releasing exo-levanase, levanase, LeA, levansucrase, SacB, exolevanase, endolevanase, 2,6-beta-D fructan fructohydrolase, LevB1, LevP, endo-levanase, ORF477
KEGG pathways: Biosynthesis of secondary metabolites; Galactose metabolism; Starch and sucrose metabolism
MetaCyc pathways: fructan degradation; sucrose degradation III (sucrose invertase); sucrose degradation V (sucrose alpha-glucosidase)

Protein:
- Bacillus subtilis, Escherichia coli, Actinomyces viscosus, Streptococcus mutans, Streptococcus salivarius, Streptococcus sanguinis, Trinickia caryophylli, Arthrobacter sp., Lactiplantibacillus plantarum, Lacticaseibacillus casei, Pseudomonas strain K-52, Rhodotorula sp., Streptomyces sp. 366L, Pseudomonas sp. No. 43, Bacillus sp. L7, Gluconacetobacter diazotrophicus, Gluconacetobacter diazotrophicus SRT4, Beta vulgaris, Treponema zioleckii, Treponema zioleckii kT, no activity in Escherichia coli, Bacillus licheniformis, Aspergillus niger, Paenibacillus amylolyticus, Bacillus subtilis 168 [Schoergendoerfer 1988, Schoergendoerfer 1987, Igarashi 1987, Martin 1987, Friehs 1986, Fuchs 1985, Takahashi 1983, Avigad 1966, Holts 1994, Wanker 1995a, Wanker 1995b, Kang 1998, Chaudhary 1996, Lim 1998, Kang 1999, Miasnikov 1997, Menendez 2004, Van den Ende 2003, Kasperowicz 2010, Li 2014, Porras-Dominguez 2017, Shi 2019, Mendez-Lorenzo 2015]
- Sacch. cerevisiae; yeasts [Wanker 1995a]
- Sacch. cerevisiae; Saccharomyces anamensis , Sacch. fermentati, Sacch. florenzani, Sacch. fragilis, Sacch. rosei, Schizosaccharomyces pombe, Schwanniomyces alluvius, Schw. castellii, Torulopsis colliculosa; yeasts [Fuchs 1985]
- enzymatic activity from the sediment of the Gilau dam reservoir, Cluj county [Curticapean 2007]
- gene lsdB; Gluconacetobacter diazotrophicus, Gluconacetobacter diazotrophicus SRT4 [Menendez 2009]
- isolated from a Tunisian thermal source; uncultured bacterium [Dahech 2013]
- var. Laevanivorans; Enterobacter cloacae [Fuchs 1985]
- levP (S6ATV4); Bacillus phage phiNIT1 [Ozaki 2017]
- lsdA (Q43998); Gluconacetobacter diazotrophicus, Gluconacetobacter diazotrophicus SRT4 [Menendez 2002]
- sacC (Q65GW7) (gene sacC); Bacillus licheniformis, Bacillus licheniformis ATCC 14580 [Li 2014]
- W8GV60; Bacillus licheniformis, Bacillus licheniformis IBt1 [Porras-Dominguez 2014]

Natural substrates and products:
- a levanase with high inulinase activity. The strain ATCC 14580 efficiently produces 2,3-butanediol from fructose at 50°C; Bacillus licheniformis, Bacillus licheniformis ATCC 14580 [Li 2014]
- inulin + H2O -> ?; Bacillus licheniformis, Bacillus licheniformis ATCC 14580 [Li 2014]
- levan + H2O -> ?; uncultured bacterium, Bacillus licheniformis, Bacillus licheniformis IBt1 [Dahech 2013, Porras-Dominguez 2014]
- levan + H2O -> fructose + beta-1,2-oligofructans; Gluconacetobacter diazotrophicus, Gluconacetobacter diazotrophicus SRT4 [Menendez 2002]
- levans + H2O -> oligofructosides; Bacillus subtilis, Actinomyces viscosus [Schoergendoerfer 1988, Igarashi 1987, Martin 1987, Wanker 1995a, Wanker 1995b]

Substrates and products:
- enzyme reactions with levan in the presence of D-glucose and D-fructose results in the production of a wide variety of oligosaccharides such as blastose, levanobiose, inulobiose, 1-kestose and 6-kestose; Bacillus subtilis, Bacillus subtilis 168 [Mendez-Lorenzo 2015]
- in order to develop a specific analysis for levan in food matrices, a Paenibacillus amylolyticus endolevanase (EC 3.2.1.65) is combined with exoinulinase (EC 3.2.1.80) for levan hydrolysis achieving about 80% hydrolysis yield, method evaluation, and modelling. The levanase preparation exhibits an activity of 1116 U/ml towards levan and no activity towards inulin as determined by the reducing value method; Aspergillus niger [Shi 2019]
- the exo-acting enzyme is capable of hydrolyzing not only beta-2,6-fructosyl linkages, but also beta-2,1-fructosyl linkages; uncultured bacterium [Dahech 2013]
- the levansucrase-endolevanase fusion enzyme LevB1SacB or both enzymes (levanase LevB1 and levansucrase SacB) at equimolar concentrations in simultaneous reactions result in an optimal, wide and diverse L-FOS profile, including 6-kestose, levanbiose and blastose among other L-FOS and 1-kestose, which accumulates as by-product of SacB levan synthesis; Bacillus licheniformis [Porras-Dominguez 2017]
- 1-kestose + H2O -> D-fructose + sucrose; Gluconacetobacter diazotrophicus, Gluconacetobacter diazotrophicus SRT4 [Menendez 2002]
- 3 levan + 7 H2O -> 10 levanbiose; Pseudomonas sp. No. 43 [Kang 1999]
- cellulose + H2O -> ?; Pseudomonas strain K-52 [Kang 1998]
- D(+)-raffinose + H2O -> beta-D-fructose + alpha-D-galactopyranosyl-(1->6)-alpha-D-glucopyranoside; Gluconacetobacter diazotrophicus, Gluconacetobacter diazotrophicus SRT4 [Menendez 2004]
- D(+)-raffinose + H2O -> D-fructose + ?; Gluconacetobacter diazotrophicus [Menendez 2002]
- D-(+)-xylose + H2O -> ?; Pseudomonas strain K-52 [Kang 1998]
- dextran + H2O -> ?; Pseudomonas strain K-52 [Kang 1998]
- Erwinia herbicola levan + H2O -> D-fructose + fructooligosacchrides; Paenibacillus amylolyticus [Shi 2019]
- fructose + H2O -> ?; Pseudomonas strain K-52 [Kang 1998]
- galactose + H2O -> ?; Pseudomonas strain K-52 [Kang 1998]
- glucose + H2O -> ?; Pseudomonas strain K-52 [Kang 1998]
- high molecular weight levan + H2O -> D-fructose + ? (minor activity); Bacillus subtilis, Bacillus subtilis 168 [Mendez-Lorenzo 2015]
- high molecular weight levan + H2O -> D-fructose + fructooligosaccharides DP2-10; Bacillus licheniformis [Porras-Dominguez 2017]
- inulin + H2O -> ?; Bacillus subtilis, Actinomyces viscosus, Rhodotorula sp. [Schoergendoerfer 1988, Igarashi 1987, Martin 1987, Friehs 1986, Wanker 1995a, Wanker 1995b, Chaudhary 1996]
- inulin + H2O -> D-fructose + ? (without formation of intermediate oligofructans); Gluconacetobacter diazotrophicus, Gluconacetobacter diazotrophicus SRT4 [Menendez 2002, Menendez 2004]
- lactose + H2O -> ?; Pseudomonas strain K-52 [Kang 1998]
- levan + H2O -> ? (commercial Erwinia herbicola levan and levan from Leuconostoc mesenteroides DSM 20343-fermented fava bean doughs, combined activity of exoinulinase/levanase); Aspergillus niger [Shi 2019]
- levan + H2O -> ? (substrate from Erwinia herbicola); Gluconacetobacter diazotrophicus, Gluconacetobacter diazotrophicus SRT4 [Menendez 2009]
- levan + H2O -> D-fructose + ?; Streptococcus salivarius [Takahashi 1983, Curticapean 2007]
- levan + H2O -> D-fructose + ? (4fold higher rate of hydrolysis compared to inulin, without formation of intermediate oligofructans, no activity with D(+)-melezitose); Gluconacetobacter diazotrophicus, Gluconacetobacter diazotrophicus SRT4 [Menendez 2002]
- levan + H2O -> D-fructose + ? (without formation of intermediate oligofructans, no activity with D(+)-melezitose); Gluconacetobacter diazotrophicus, Gluconacetobacter diazotrophicus SRT4 [Menendez 2004]
- levan + H2O -> D-fructose + fructooligosaccharides; Bacillus phage phiNIT1 [Ozaki 2017]
- levan + H2O -> fructose + ?; Rhodotorula sp., Bacillus sp. L7 [Chaudhary 1996, Miasnikov 1997]
- levan + H2O -> levanbiose + D-fructose (product: final products, thinlayer chromatography analysis); uncultured bacterium [Dahech 2013]
- levan + H2O -> levanheptaose; Streptomyces sp. 366L [Lim 1998]
- levan + H2O -> O-beta-D-fructofuranosyl-(2->6)-beta-D-fructofuranoside + ? (almost no differences in specific activity at 1% w/v levan are found when LevB1 is assayed with levans obtained from the levansucrases of Bacillus subtilis or Leuconostoc mesenteroides ATCC 8293, but it is 10fold less active toward levan from Leuconostoc mesenteroides NRRL-B512 levansucrase; product: major product); Bacillus licheniformis, Bacillus licheniformis IBt1 [Porras-Dominguez 2014]
- levan + H2O -> oligofructosides; Bacillus subtilis, Actinomyces viscosus, yeasts, Arthrobacter sp. [Schoergendoerfer 1988, Igarashi 1987, Martin 1987, Fuchs 1985, Avigad 1966, Wanker 1995a, Wanker 1995b]
- levan-type fructans (beta-2,6) -> D-fructose; Beta vulgaris [Van den Ende 2003]
- levanotetraose + H2O -> ?; Arthrobacter sp. [Avigad 1966]
- low molecular weight levan + H2O -> D-fructose + ? (minor activity); Bacillus subtilis, Bacillus subtilis 168 [Mendez-Lorenzo 2015]
- low molecular weight levan + H2O -> D-fructose + fructooligosaccharides DP2-10; Bacillus licheniformis [Porras-Dominguez 2017]
- maltose + H2O -> ?; Pseudomonas strain K-52 [Kang 1998]
- raffinose + H2O -> ?; Pseudomonas strain K-52 [Kang 1998]
- soluble starch + H2O -> ?; Pseudomonas strain K-52 [Kang 1998]
- sucrose + H2O -> beta-D-fructofuranose + alpha-D-glucopyranose; Gluconacetobacter diazotrophicus, Gluconacetobacter diazotrophicus SRT4 [Menendez 2004]
- sucrose + H2O -> D-fructose + D-glucose; Bacillus subtilis, Actinomyces viscosus, Rhodotorula sp., Gluconacetobacter diazotrophicus, Gluconacetobacter diazotrophicus SRT4, Bacillus subtilis 168 [Schoergendoerfer 1988, Schoergendoerfer 1987, Igarashi 1987, Martin 1987, Wanker 1995a, Wanker 1995b, Chaudhary 1996, Menendez 2002, Mendez-Lorenzo 2015]
- Timothy grass fructan + H2O -> ?; Treponema zioleckii, Treponema zioleckii kT [Kasperowicz 2010]
- xylan + H2O -> ?; Pseudomonas strain K-52 [Kang 1998]

Metals and ions:
- not significantly influenced by 1 mM Ca2+, Mg2+, or Fe3+, at 30ºC, pH 6.0, 1% levan, for 6 h; Gluconacetobacter diazotrophicus [Menendez 2002]
- Mn2+ (slight activation at 75 mM); uncultured bacterium [Dahech 2013]
- NaCl (slight activation at 75 mM); uncultured bacterium [Dahech 2013]

Activators (+):
- 2-mercaptoethanol; Rhodotorula sp. [Chaudhary 1996]
- 2-mercaptoethanol (slight activation at 75 mM); uncultured bacterium [Dahech 2013]

Inhibitors (-):
- not inhibited by EDTA, dithiothreitol and beta-mercaptoethanol; Gluconacetobacter diazotrophicus [Menendez 2002]
- 2-mercaptoethanol; Pseudomonas sp. No. 43 [Kang 1999]
- Ag+; Bacillus subtilis, Streptococcus salivarius, Arthrobacter sp., Pseudomonas strain K-52, Streptomyces sp. 366L, Pseudomonas sp. No. 43, Bacillus sp. L7 [Takahashi 1983, Avigad 1966, Wanker 1995b, Kang 1998, Lim 1998, Kang 1999, Miasnikov 1997]
- Al3+; Pseudomonas sp. No. 43 [Kang 1999]
- Ammonium oxalate; Rhodotorula sp., Pseudomonas sp. No. 43 [Chaudhary 1996, Kang 1999]
- ammonium persulfate; Rhodotorula sp. [Chaudhary 1996]
- ascorbic acid; Rhodotorula sp., Pseudomonas sp. No. 43 [Chaudhary 1996, Kang 1999]
- Ba2+; Actinomyces viscosus, Pseudomonas sp. No. 43 [Igarashi 1987, Kang 1999]
- Ca2+; Rhodotorula sp., Pseudomonas sp. No. 43, Bacillus sp. L7 [Chaudhary 1996, Kang 1999, Miasnikov 1997]
- Co2+; Rhodotorula sp., Streptomyces sp. 366L, Pseudomonas sp. No. 43 [Chaudhary 1996, Lim 1998, Kang 1999]
- Cu2+; Streptococcus salivarius, Arthrobacter sp., Pseudomonas strain K-52, Rhodotorula sp., Bacillus sp. L7 [Takahashi 1983, Avigad 1966, Kang 1998, Chaudhary 1996, Miasnikov 1997]
- CuSO4 (1 mM, pH 6.0, 1% levan, for 6 h at 30ºC, 27% inhibition); Gluconacetobacter diazotrophicus [Menendez 2002]
- diethyl dicarbonate; Pseudomonas strain K-52 [Kang 1998]
- EDTA; Actinomyces viscosus, Pseudomonas strain K-52, Rhodotorula sp., Pseudomonas sp. No. 43 [Igarashi 1987, Kang 1998, Chaudhary 1996, Kang 1999]
- EDTA (slight inhibition at 75 mM); uncultured bacterium [Dahech 2013]
- Fe2+; Pseudomonas strain K-52 [Kang 1998]
- Fe2+ (slight inhibition at 75 mM); uncultured bacterium [Dahech 2013]
- Fe3+; Actinomyces viscosus, Bacillus sp. L7 [Igarashi 1987, Miasnikov 1997]
- glutathione; Rhodotorula sp. [Chaudhary 1996]
- Hg2+; Bacillus subtilis, Streptococcus salivarius, Arthrobacter sp., Pseudomonas strain K-52, Rhodotorula sp., Bacillus sp. L7 [Igarashi 1987, Takahashi 1983, Avigad 1966, Wanker 1995b, Kang 1998, Chaudhary 1996, Miasnikov 1997]
- Hydrazine sulfate; Rhodotorula sp. [Chaudhary 1996]
- iodoacetate; Streptomyces sp. 366L [Lim 1998]
- KMnO4; Rhodotorula sp., Pseudomonas sp. No. 43 [Chaudhary 1996, Kang 1999]
- Mg2+; Rhodotorula sp., Pseudomonas sp. No. 43, Bacillus sp. L7 [Chaudhary 1996, Kang 1999, Miasnikov 1997]
- Mg2+ (slight inhibition at 75 mM); uncultured bacterium [Dahech 2013]
- Mn2+; Actinomyces viscosus, Streptomyces sp. 366L, Pseudomonas sp. No. 43, Bacillus sp. L7 [Igarashi 1987, Lim 1998, Kang 1999, Miasnikov 1997]
- Na+; Bacillus sp. L7 [Miasnikov 1997]
- p-chloromercuribenzoate; Streptococcus salivarius, Streptomyces sp. 366L [Takahashi 1983, Lim 1998]
- Pb2+; Arthrobacter sp. [Avigad 1966]
- SDS; Streptomyces sp. 366L [Lim 1998]
- SDS (1%, pH 6.0, 1% levan, for 6 h at 30ºC, 97% inhibition); Gluconacetobacter diazotrophicus [Menendez 2002]
- Sodium citrate; Rhodotorula sp. [Chaudhary 1996]
- Sodium thioglycollate; Rhodotorula sp., Pseudomonas sp. No. 43 [Chaudhary 1996, Kang 1999]
- sucrose (weak inhibitory effect at high concentrations); Bacillus sp. L7 [Miasnikov 1997]
- Tris buffer; Arthrobacter sp. [Avigad 1966]
- Zn2+; Actinomyces viscosus, Streptomyces sp. 366L, Bacillus sp. L7 [Igarashi 1987, Lim 1998, Miasnikov 1997]
- Zn2+ (slight inhibition at 75 mM); uncultured bacterium [Dahech 2013]

KM:
- Michaelis-Menten kinetics; Bacillus licheniformis [Porras-Dominguez 2014]
- 0.0012 mM for levan; Bacillus subtilis [Wanker 1995b]
- 0.5 mM for levan; Arthrobacter sp. [Avigad 1966]
- 0.97 mM for levan; Rhodotorula sp. [Chaudhary 1996]
- 10 mM for levanotetraose; Arthrobacter sp. [Avigad 1966]
- 6.8 mM for inulin; Bacillus subtilis [Wanker 1995b]
- 63.4 mM for low molecular weight levan (at pH 6.0 and 25°C); Bacillus subtilis [Mendez-Lorenzo 2015]
- 65 mM for sucrose; Bacillus subtilis [Wanker 1995b]
- 8 mM for sucrose (at pH 6.0 and 25°C); Bacillus subtilis [Mendez-Lorenzo 2015]

kcat:
- 164.6 s-1 for sucrose (at pH 6.0 and 25°C); Bacillus subtilis [Mendez-Lorenzo 2015]
- 9.3 s-1 for low molecular weight levan (at pH 6.0 and 25°C); Bacillus subtilis [Mendez-Lorenzo 2015]

kcat/KM:
- 71.2 mM-1 s-1 for sucrose (at pH 6.0 and 25°C); Bacillus subtilis [Mendez-Lorenzo 2015]
- 9.3 mM-1 s-1 for low molecular weight levan (at pH 6.0 and 25°C); Bacillus subtilis [Mendez-Lorenzo 2015]

Specific activity:
- the levanase preparation exhibits an activity of 1116 U/ml towards levan; Aspergillus niger [Shi 2019]
- 0.09 µmol/min/mg (U/ml, inulin); Lactiplantibacillus plantarum [Wanker 1995a]
- 0.25 µmol/min/mg (intracellular wild-type enzyme); Gluconacetobacter diazotrophicus [Menendez 2009]
- 0.3 µmol/min/mg (BG4103-strain); Bacillus subtilis [Martin 1987]
- 0.33 µmol/min/mg (extracellular mutant AD6 enzyme); Gluconacetobacter diazotrophicus [Menendez 2009]
- 0.4 µmol/min/mg (QB167-strain); Bacillus subtilis [Martin 1987]
- 0.5 µmol/min/mg (U/ml, inulin); Lacticaseibacillus casei [Wanker 1995a]
- 0.52 µmol/min/mg (extracellular mutant AD8 enzyme); Gluconacetobacter diazotrophicus [Menendez 2009]
- 0.69 µmol/min/mg (intracellular mutant AD9 enzyme); Gluconacetobacter diazotrophicus [Menendez 2009]
- 0.71 µmol/min/mg (extracellular mutant AD9 enzyme); Gluconacetobacter diazotrophicus [Menendez 2009]
- 0.73 µmol/min/mg (intracellular mutant AD8 enzyme); Gluconacetobacter diazotrophicus [Menendez 2009]
- 0.75 µmol/min/mg (intracellular mutant AD6 enzyme); Gluconacetobacter diazotrophicus [Menendez 2009]
- 1.8 µmol/min/mg (purified recombinant enzyme, pH 6.0, 35°C); Bacillus licheniformis [Porras-Dominguez 2014]
- 128 µmol/min/mg (U/mg); Bacillus sp. L7 [Miasnikov 1997]
- 14.24 µmol/min/mg (extracellular wild-type enzyme); Gluconacetobacter diazotrophicus [Menendez 2009]
- 226.7 µmol/min/mg (purified native enzyme, pH 6.5, 40°C); uncultured bacterium [Dahech 2013]
- 30.5 µmol/min/mg (U/mg); Pseudomonas sp. No. 43 [Kang 1999]
- 34.4 µmol/min/mg; Rhodotorula sp. [Chaudhary 1996]
- 37.9 µmol/min/mg (crude recombinant enzyme, pH 6.5, 50°C, substrate inulin); Bacillus licheniformis [Li 2014]
- 39.2 µmol/min/mg; Pseudomonas strain K-52 [Kang 1998]
- 4309 µmol/min/mg (U/mg); Streptomyces sp. 366L [Lim 1998]
- 500 µmol/min/mg; Arthrobacter sp. [Avigad 1966]
- 58 µmol/min/mg (levan, pH 5.0, at 30ºC); Gluconacetobacter diazotrophicus [Menendez 2004]
- 810 µmol/min/mg; Streptococcus salivarius [Takahashi 1983]
- 851 µmol/min/mg; Actinomyces viscosus [Igarashi 1987]
- 97.4 µmol/min/mg; Bacillus subtilis [Wanker 1995b]
- 987 µmol/min/mg (purified recombinant enzyme, pH 6.5, 50°C, substrate inulin); Bacillus licheniformis [Li 2014]

Function:
- evolution (the enzyme belongs to the glycosyl hydrolase family 32, GH32); Bacillus licheniformis, Aspergillus niger [Li 2014, Porras-Dominguez 2014, Shi 2019]

Expression:
- down-regulated (lsdB transcription is repressed by D-glucose); Gluconacetobacter diazotrophicus [Menendez 2009]
- up-regulated (lsdB transcription is induced during growth with low fructose concentrations of 0.44 to 33 mM); Gluconacetobacter diazotrophicus [Menendez 2009]

Localisation:
- mature LsdB is unlikely to attach cell membranes; Gluconacetobacter diazotrophicus [Menendez 2009]
- cell wall; Beta vulgaris [Van den Ende 2003]
- cytosol; Treponema zioleckii [Kasperowicz 2010]
- extracellular; Bacillus subtilis, Actinomyces viscosus, Pseudomonas sp. No. 43, Bacillus sp. L7, Gluconacetobacter diazotrophicus, uncultured bacterium [Schoergendoerfer 1988, Schoergendoerfer 1987, Igarashi 1987, Martin 1987, Friehs 1986, Wanker 1995a, Wanker 1995b, Kang 1999, Miasnikov 1997, Menendez 2009, Dahech 2013]
- intracellular (small extent transported into periplasmic space); Escherichia coli [Friehs 1986]
- membrane (outer membrane); Treponema zioleckii [Kasperowicz 2010]
- periplasm; Treponema zioleckii [Kasperowicz 2010]
- soluble; Gluconacetobacter diazotrophicus [Menendez 2002]

Source tissue:
- enzyme expression analysis under different growth conditions, overview; Gluconacetobacter diazotrophicus [Menendez 2009]
- maximum production of levanase activity is achieved after 36 h; uncultured bacterium [Dahech 2013]
- commercial preparation; Aspergillus niger [Shi 2019]
- culture medium; Gluconacetobacter diazotrophicus [Menendez 2002]
- culture supernatant; Gluconacetobacter diazotrophicus [Menendez 2004]
- root; Beta vulgaris [Van den Ende 2003]

Post-translational modification:
- no modification; Gluconacetobacter diazotrophicus [Menendez 2002, Menendez 2004]

Variants:
- type II secretion mutants AD6, AD8, and AD9, unable to secrete LsdA due to nptII insertions in the type II secretion, the mutants fail to transfer LsdB across the outer membrane, impeding levan hydrolysis; Gluconacetobacter diazotrophicus [Menendez 2009]

Subunits:
- x * 56400, SDS-PAGE; Bacillus licheniformis [Porras-Dominguez 2014]
- x * 60000, SDS-PAGE; Treponema zioleckii [Kasperowicz 2010]
- x * 66000, recombinnat enzyme, SDS-PAGE; Bacillus licheniformis [Li 2014]
- monomer (SDS-PAGE); Actinomyces viscosus, Streptococcus salivarius, Streptomyces sp. 366L [Igarashi 1987, Takahashi 1983, Lim 1998]
- monomer (gel filtration); Streptomyces sp. 366L [Lim 1998]

Molecular weight:
- 100000 Da (SDS-PAGE); Streptococcus salivarius [Takahashi 1983]
- 36000 Da (gel filtration); Pseudomonas sp. No. 43 [Kang 1999]
- 38000 Da (SDS-PAGE and gel filtration); Pseudomonas strain K-52 [Kang 1998]
- 39000 Da (SDS-PAGE); Rhodotorula sp. [Chaudhary 1996]
- 55000 Da (SDS-PAGE); Gluconacetobacter diazotrophicus [Menendez 2002]
- 56400 Da (x * 56400, SDS-PAGE); Bacillus licheniformis [Porras-Dominguez 2014]
- 57000 Da (SDS-PAGE); Gluconacetobacter diazotrophicus [Menendez 2004]
- 58400 Da (calculation from sequence of cDNA); Gluconacetobacter diazotrophicus [Menendez 2002]
- 60000 Da (x * 60000, SDS-PAGE); Treponema zioleckii [Kasperowicz 2010]
- 66000 Da (x * 66000, recombinnat enzyme, SDS-PAGE); Bacillus licheniformis [Li 2014]
- 73000 Da (SDS-PAGE); Bacillus subtilis [Martin 1987]
- 74000 Da (in vitro transcription and translation experiments); Bacillus subtilis [Schoergendoerfer 1987]
- 75000 Da; Bacillus subtilis [Wanker 1995b]
- 75000 Da (SDS-PAGE); Bacillus subtilis [Schoergendoerfer 1988]
- 75870 Da (DNA sequence analysis); Bacillus subtilis [Martin 1987, Takahashi 1983]
- 78000 Da (SDS-PAGE); Streptomyces sp. 366L [Lim 1998]
- 80000 Da (gel filtration); Streptomyces sp. 366L [Lim 1998]
- 86000 Da (SDS-PAGE and DNA sequence analysis); Bacillus sp. L7 [Miasnikov 1997]
- 89000 Da (SDS-PAGE); Actinomyces viscosus [Igarashi 1987]

pH optimum:
- 4 (not active below); Actinomyces viscosus [Igarashi 1987]
- 5 (assay at); Gluconacetobacter diazotrophicus [Menendez 2009]
- 5 (levan, at 30ºC); Gluconacetobacter diazotrophicus [Menendez 2004]
- 5 (sucrose, at 30ºC); Gluconacetobacter diazotrophicus [Menendez 2004]
- 5-6; Bacillus subtilis [Mendez-Lorenzo 2015]
- 5.5; Bacillus subtilis [Friehs 1986, Wanker 1995b]
- 5.5 (no activity loss at pH 6.0 and 60°C for 20 min); Bacillus sp. L7 [Miasnikov 1997]
- 6; Actinomyces viscosus, Rhodotorula sp., Gluconacetobacter diazotrophicus, Bacillus licheniformis, Aspergillus niger [Igarashi 1987, Friehs 1986, Chaudhary 1996, Menendez 2002, Porras-Dominguez 2014, Shi 2019]
- 6.2; uncultured bacterium [Dahech 2013]
- 6.5 (no activity below pH 5.5); Streptococcus salivarius [Takahashi 1983]
- 6.5 (recombinant enzyme); Bacillus licheniformis [Li 2014]
- 7; Pseudomonas strain K-52, Rhodotorula sp., Pseudomonas sp. No. 43 [Kang 1998, Chaudhary 1996, Kang 1999]
- 7 (rapidly decreased activity below and above pH 7.0); Streptomyces sp. 366L [Lim 1998]

pH range:
- 4-7 (inactive below pH 4.0, decreased activity above pH 7.0); Gluconacetobacter diazotrophicus [Menendez 2002]
- 5-7 (levan, at 30ºC, activity decreases at pH 4.0 and at pH values above 7.0); Gluconacetobacter diazotrophicus [Menendez 2004]
- 5-7 (sucrose, at 30ºC, activity decreases at pH 4.0 and at pH values above 7.0); Gluconacetobacter diazotrophicus [Menendez 2004]
- 5.4-6.6; Actinomyces viscosus [Friehs 1986]
- 5.5-6.5; Rhodotorula sp. [Chaudhary 1996]
- 5.5-6.5 (in presence of levan extended to pH 4.6-7.5); Arthrobacter sp. [Avigad 1966]
- 5.5-7 (higher activity, recombinant enzyme); Bacillus licheniformis [Li 2014]
- 6-10 (20°C); Streptomyces sp. 366L [Lim 1998]
- 6-9 (4°C); Pseudomonas strain K-52 [Kang 1998]

Temperature optimum:
- 30 °C; Gluconacetobacter diazotrophicus [Menendez 2002]
- 30 °C (assay at); Gluconacetobacter diazotrophicus, Aspergillus niger [Menendez 2009, Shi 2019]
- 30 °C (levan, pH 5.0); Gluconacetobacter diazotrophicus [Menendez 2004]
- 35 °C; Pseudomonas strain K-52, Bacillus licheniformis [Kang 1998, Porras-Dominguez 2014]
- 40 °C; Rhodotorula sp., Pseudomonas sp. No. 43, uncultured bacterium [Chaudhary 1996, Kang 1999, Dahech 2013]
- 40 °C (pH 7.0); Streptomyces sp. 366L [Lim 1998]
- 40 °C (rapidly inactivated above 45°C); Streptomyces sp. 366L [Lim 1998]
- 40-50 °C (sucrose, pH 5.0); Gluconacetobacter diazotrophicus [Menendez 2004]
- 45 °C (not active above 55°C); Actinomyces viscosus [Igarashi 1987]
- 50 °C; Bacillus sp. L7, Bacillus licheniformis [Miasnikov 1997, Li 2014]

Temperature range:
- 20-60 °C (activity range); uncultured bacterium [Dahech 2013]
- 30-40 °C; Pseudomonas strain K-52 [Kang 1998]
- 40-50 °C (not active above 55°C); Streptococcus salivarius [Takahashi 1983]
- 45-55 °C; Arthrobacter sp. [Avigad 1966]
- 50-70 °C (activity range, profile overview); Bacillus licheniformis [Li 2014]

pI:
- 6.5 (pH-gradient 4.0-8.0); Gluconacetobacter diazotrophicus [Menendez 2002]

pH stability:
- 4.6-7.5; Arthrobacter sp. [Avigad 1966]
- 5-11 (purified recombinant enzyme, 50°C, 1 h, stable at); Bacillus licheniformis [Li 2014]
- 5.5-6.5; Rhodotorula sp. [Chaudhary 1996]
- 6-8 (20°C, stable up to 50°C at pH 7.0); Pseudomonas sp. No. 43 [Kang 1999]
- 6-8 (activity decreases rapidly below pH 6.0 and above pH 8.0); Pseudomonas sp. No. 43 [Kang 1999]

Thermal stability:
- -21 °C; Trinickia caryophylli [Fuchs 1985]
- -21 °C (rapidly inactivated above); Enterobacter cloacae [Fuchs 1985]
- -25 °C (stable for several weeks); Bacillus subtilis, Streptococcus sanguinis, Streptococcus mutans [Friehs 1986, Fuchs 1985]
- 30-35 °C (purified recombinant enzyme, 24 h, completely stable at); Bacillus licheniformis [Porras-Dominguez 2014]
- 4 °C; Rhodotorula sp. [Chaudhary 1996]
- 40 °C (crude extracellular enzyme, pH 6.4, stable up to); uncultured bacterium [Dahech 2013]
- 40 °C (stable up to 50°C but rapidly inactivated above); Pseudomonas sp. No. 43 [Kang 1999]
- 50 °C (purified recombinant enzyme, pH 6.5, 1 h, stable up to); Bacillus licheniformis [Li 2014]
- 55 °C (purified recombinant enzyme, pH 6.5, 1 h, 89% activity remaining); Bacillus licheniformis [Li 2014]
- 55 °C (rapidly inactivated at 60°C); Bacillus subtilis [Wanker 1995b]
- 60 °C (irreversibly inactivated above); Gluconacetobacter diazotrophicus [Menendez 2002]
- 60 °C (levan, pH 5.0, irreversibly inactived above 60ºC); Gluconacetobacter diazotrophicus [Menendez 2004]
- 60 °C (sucrose, pH 5.0, irreversibly inactived above 60ºC); Gluconacetobacter diazotrophicus [Menendez 2004]
- 65 °C (purified recombinant enzyme, pH 6.5, 1 h, inactivation); Bacillus licheniformis [Li 2014]
- 70 °C (crude extracellular enzyme, pH 6.4, inactivation); uncultured bacterium [Dahech 2013]

References:
[Schoergendoerfer 1988] Schoergendoerfer, K.; Schwab, H.; Lafferty, R.M. Molecular characterization of Bacillus subtilis levanase and a C-terminal deleted derivative (1988), J. Biotechnol., 7, 247-258.
[Schoergendoerfer 1987] Schoergendoerfer, K.; Schwab, H.; Lafferty, R.M. Nucleotide sequence of a cloned 2.5 kb PstI-EcoRI Bacillus subtilis DNA fragment coding for levanase (1987), Nucleic Acids Res., 15, 9606.
[Igarashi 1987] Igarashi, T.; Takahashi, M.; Yamamoto, A.; Etoh, Y.; Takamori, K. Purification and characterization of levanase from Actinomyces viscosus ATCC19246 (1987), Infect. Immun., 55, 3001-3005.
[Martin 1987] Martin, I.; De Barbouille, M.; Ferrari, E.; Klier, A.; Rapoport, G. Characterization of the levanase gene of Bacillus subtilis which shows homology to yeast invertase (1987), Mol. Gen. Genet., 208, 177-184.
[Friehs 1986] Friehs, K.; Schoergendoerfer, K.; Schwab, H.; Lafferty, R.M. Cloning and phenotypic expression in Escherichia coli of a Bacillus subtilis gene fragment coding for sucrose hydrolysis (1986), J. Biotechnol., 3, 333-341.
[Fuchs 1985] Fuchs, A.; de Bruijn, J.M.; Niedeveld, C.J. Bacteria and yeasts as possible candidates for the production of inulinases and levanases (1985), Antonie van Leeuwenhoek, 51, 333-351.
[Takahashi 1983] Takahashi, N.; Mizuno, F.; Takamori, K. Isolation and properties of levanase from Streptococcus salivarius KTA-19 (1983), Infect. Immun., 42, 231-236.
[Avigad 1966] Avigad, G.; Bauer, S. Fructan hydrolases (1966), Methods Enzymol., 8, 621-628.
[Holts 1994] Holts, P.; Ferain, T.; Garmyn, D.; Bernhard, N.; Delcour, J. Use of homologous expression-secretion signals and vector-free stable chromosomal integration in engineering of Lactobacillus plantarum for alpha-amylase and levanase expression (1994), Appl. Environ. Microbiol., 60, 1401-1413.
[Wanker 1995a] Wanker, E.; Leer, R.J.; Pouwels, P.H.; Schwab, H. Expression of Bacillus subtilis levanase gene in Lactobacillus plantarum and Lactobacillus casei (1995), Appl. Microbiol. Biotechnol., 43, 297-303.
[Wanker 1995b] Wanker, E.; Huber, A.; Schwab, H. Purification and characterization of the Bacillus subtilis levanase produced in Escherichia coli (1995), Appl. Environ. Microbiol., 61, 1953-1958.
[Kang 1998] Kang, S.K.; Lee, S.O.; Lim, Y.S.; Jang, K.L.; Lee, T.H. Purification and characterization of a novel levanoctaoase-producing levanase from Pseudomonas strain K-52 (1998), Biotechnol. Appl. Biochem., 27, 159-166.
[Chaudhary 1996] Chaudhary, A.; Gupta, L.K.; Gupta, J.K.; Banerjee, U.C. Purification and properties of levanase from Rhodotorula sp. (1996), J. Biotechnol., 46, 55-61.
[Lim 1998] Lim, Y.S.; Kang, S.K.; Lee, S.O.; Lee, J.D.; Lee, T.H. Purification and charakterization of a levanase from Streptomyces sp. 366L (1998), J. Biotechnol., 61, 33-41.
[Kang 1999] Kang, E.J.; Lee, S.O.; Lee, J.D.; Lee, T.H. Purification and characterization of a levanbiose-producing levanase from Pseudomonas sp. No. 43 (1999), Biotechnol. Appl. Biochem., 29, 263-268.
[Miasnikov 1997] Miasnikov, A.N. Characterization of a novel endo-levanase and its gene from Bacillus sp. L7 (1997), FEMS Microbiol. Lett., 154, 23-28.
[Menendez 2002] Menendez, C.; Hernandez, L.; Selman, G.; Mendoza, M.F.; Hevia, P.; Sotolongo, M.; Arrieta, J.G. Molecular cloning and expression in Escherichia coli of an exo-levanase gene from the endophytic bacterium Gluconacetobacter diazotrophicus SRT4 (2002), Curr. Microbiol., 45, 5-12.
[Menendez 2004] Menendez, C.; Hernandez, L.; Banguela, A.; Pais, J. Functional production and secretion of the Gluconacetobacter diazotrophicus fructose-releasing exo-levanase (LsdB) in Pichia pastoris (2004), Enzyme Microb. Technol., 34, 446-452.
[Van den Ende 2003] Van den Ende, W.; De Coninck, B.; Clerens, S.; Vergauwen, R.; Van Laere, A. Unexpected presence of fructan 6-exohydrolases (6-FEHs) in non-fructan plants: characterization, cloning, mass mapping and functional analysis of a novel 'cell-wall invertase-like' specific 6-FEH from sugar beet (Beta vulgaris L.) (2003), Plant J., 36, 697-710.
[Curticapean 2007] Curticapean, M.C.; Dragan-Bularda, M. The enzymatic activity from the sediment of the Gilau dam reservoir - Cluj county (2007), J. Biochem. Biophys. Methods, 69, 261-272.
[Menendez 2009] Menendez, C.; Banguela, A.; Caballero-Mellado, J.; Hernandez, L. Transcriptional regulation and signal-peptide-dependent secretion of exolevanase (LsdB) in the endophyte Gluconacetobacter diazotrophicus (2009), Appl. Environ. Microbiol., 75, 1782-1785.
[Kasperowicz 2010] Kasperowicz, A.; Pristas, P.; Piknova, M.; Javorsky, P.; Guczynska, W.; Michalovski, T.; Kwiatkowska, E. Fructanolytic and saccharolytic enzymes of Treponema zioleckii strain kT (2010), Anaerobe, 16, 387-392.
[Li 2014] Li, L.; Chen, C.; Li, K.; Wang, Y.; Gao, C.; Ma, C.; Xu, P. Efficient simultaneous saccharification and fermentation of inulin to 2,3-butanediol by thermophilic Bacillus licheniformis ATCC 14580 (2014), Appl. Environ. Microbiol., 80, 6458-6464.
[Dahech 2013] Dahech, I.; Ben Ayed, H.; Belghith, K.S.; Belghith, H.; Mejdoub, H. Microbial production of levanase for specific hydrolysis of levan (2013), Int. J. Biol. Macromol., 60, 128-133.
[Porras-Dominguez 2014] Porras-Dominguez, J.; Avila-Fernandez, A.; Rodriguez-Alegri­a, M.; Miranda-Molina, A.; Escalante, A.; Gonzalez-Cervantes, R.; Olvera, C.; Lopez Mungui­a, A. Levan-type FOS production using a Bacillus licheniformis endolevanase (2014), Process Biochem., 49, 783-790.
[Ozaki 2017] Ozaki, T.; Abe, N.; Kimura, K.; Suzuki, A.; Kaneko, J. Genomic analysis of Bacillus subtilis lytic bacteriophage phiNIT1 capable of obstructing natto fermentation carrying genes for the capsule-lytic soluble enzymes poly-gamma-glutamate hydrolase and levanase (2017), Biosci. Biotechnol. Biochem., 81, 135-146 .
[Porras-Dominguez 2017] Porras-Dominguez, J.R.; Rodriguez-Alegria, M.E.; Avila-Fernandez, A.; Montiel-Salgado, S.; Lopez-Munguia, A. Levan-type fructooligosaccharides synthesis by a levansucrase-endolevanase fusion enzyme (LevB1SacB) (2017), Carbohydr. Polym., 177, 40-48 .
[Shi 2019] Shi, Q.; Hou, Y.; Xu, Y.; Moerkeberg Krogh, K.B.R.; Tenkanen, M. Enzymatic analysis of levan produced by lactic acid bacteria in fermented doughs (2019), Carbohydr. Polym., 208, 285-293 .
[Mendez-Lorenzo 2015] Mendez-Lorenzo, L.; Porras-Dominguez, J.R.; Raga-Carbajal, E.; Olvera, C.; Rodriguez-Alegria, M.E.; Carrillo-Nava, E.; Costas, M.; Lopez Munguia, A. Intrinsic levanase activity of Bacillus subtilis 168 levansucrase (SacB) (2015), PLoS ONE, 10, e0143394 .